# Ogfr
Organism: Mus musculus
Protein name: Opioid growth factor receptor

Ligands in cell-cell communication lists:
Penk (Proenkephalin-A): listed by Baccin 2020, Cain 2020, ConnectomeDB2025, LIANA mouse consensus, NicheNet v1, OmniPath ligrecextra, Skelly 2018; inferred from the human pair; stimulation; secreted ligand; curators' verdict: correct; PMID 17332915, 16820893